# hsa-miR-551a

Organism: Mus musculus
Source: miRTarBase
Content: experimentally tested microRNA to target interactions; genes are those of the organism named

Weak evidence from HITS-CLIP聽, PMID 24038734 (1):
Ankrd69
